Reaction: H(+) + NADPH + (2E,11Z)-docosadienoyl-CoA = NADP(+) + (11Z)-docosenoyl-CoA(4-)
Mass and charge balanced.
Compounds:
- H(+) (MNXM1; mnx:PROTON), H, charge 1, SMILES [H+]
- NADPH (MNXM738702; chebi:57783), C21H26N7O17P3, charge -4, SMILES NC(=O)C1=CN([C@@H]2O[C@H](COP(=O)([O-])OP(=O)([O-])OC[C@H]3O[C@@H](N4C=NC5=C4N=CN=C5N)[C@H](OP(=O)([O-])[O-])[C@@H]3O)[C@@H](O)[C@H]2O)C=CC1
- (2E,11Z)-docosadienoyl-CoA (MNXM744592; chebi:232888), C43H70N7O17P3S, charge -4, SMILES CCCCCCCCCC/C=C\CCCCCCC/C=C/C(=O)SCCNC(=O)CCNC(=O)[C@H](O)C(C)(C)COP(=O)([O-])OP(=O)([O-])OC[C@H]1O[C@@H](N2C=NC3=C2N=CN=C3N)[C@H](O)[C@@H]1OP(=O)([O-])[O-]
- NADP(+) (MNXM5; chebi:58349), C21H25N7O17P3, charge -3, SMILES NC(=O)C1=CC=C[N+]([C@@H]2O[C@H](COP(=O)([O-])OP(=O)([O-])OC[C@H]3O[C@@H](N4C=NC5=C4N=CN=C5N)[C@H](OP(=O)([O-])[O-])[C@@H]3O)[C@@H](O)[C@H]2O)=C1
- (11Z)-docosenoyl-CoA(4-) (MNXM744510; chebi:232625), C43H72N7O17P3S, charge -4, SMILES CCCCCCCCCC/C=C\CCCCCCCCCC(=O)SCCNC(=O)CCNC(=O)[C@H](O)C(C)(C)COP(=O)([O-])OP(=O)([O-])OC[C@H]1O[C@@H](N2C=NC3=C2N=CN=C3N)[C@H](O)[C@@H]1OP(=O)([O-])[O-]

The same reaction in each source database:
- BiGG: Nicotinamide adenine dinucleotide phosphate + 11Z-Docosenoyl Coenzyme A = H+ + Nicotinamide adenine dinucleotide phosphate - reduced + Trans,Cis-2,11-Docosadienoyl Coenzyme A
- VMH: h + Nicotinamide adenine dinucleotide phosphate - reduced + Trans,Cis-2,11-Docosadienoyl Coenzyme A => Nicotinamide adenine dinucleotide phosphate + 11Z-Docosenoyl Coenzyme A

Names: Very-Long-Chain Enoyl Coenzyme A Reductase

Source identifiers: BiGG HMR_2356, VMH HMR_2356
MetaNetX MNXR158511
